Reaction: (4-methoxyindol-3-ylmethyl)isothiocyanate + glutathione = (glutathion-S-yl)-4-methoxy-3-indolylmethylisothiocyanate
Mass and charge balanced.
Compounds:
- (4-methoxyindol-3-ylmethyl)isothiocyanate (MNXM10211; chebi:136938), C11H10N2OS, charge 0, SMILES COC1=CC=CC2=C1C(CN=C=S)=CN2
- glutathione (MNXM490899; chebi:57925), C10H16N3O6S, charge -1, SMILES [NH3+][C@@H](CCC(=O)N[C@@H](CS)C(=O)NCC(=O)[O-])C(=O)[O-]
- (glutathion-S-yl)-4-methoxy-3-indolylmethylisothiocyanate (MNXM10212; metacycM:CPDQT-435), C21H26N5O7S2, charge -1, SMILES COC1=C2C(CNC(=S)SC[C@H](NC(=O)CC[C@H]([NH3+])C(=O)[O-])C(=O)NCC(=O)[O-])=CNC2=CC=C1

The same reaction in each source database:
- MetaCyc: 4-methoxy-3-indolylmethylisothiocyanate + glutathione => (glutathion-S-yl)-4-methoxy-3-indolylmethylisothiocyanate
- ModelSEED: GSH + 4-methoxy-3-indolylmethylisothiocyanate = 4-methoxy-3-indolylmethylisothiocyanate-glutathione

Names: RXNQT-4361.c
EC numbers: 2.5.1
Source identifiers: MetaCyc RXNQT-4361, ModelSEED rxn27085
MetaNetX MNXR123869
